Reaction: hydrogen-peroxide:hydrogen-peroxide oxidoreductase
KEGG reaction R00009

[Equation]
2 Hydrogen peroxide <=> Oxygen + 2 H2O

[Compounds]
- H2O (C00001, H2O)
- Oxygen (C00007, O2)
- Hydrogen peroxide (C00027, H2O2)

[Substrate-product pairs]
- Oxygen / Hydrogen peroxide (RC02755)

[Pathways]
- Glyoxylate and dicarboxylate metabolism (map00630)
- Biosynthesis of secondary metabolites (map01110)
- Carbon metabolism (map01200)

[Modules]
- Photorespiration (M00532)

[Enzymes]
- catalase-peroxidase (EC 1.11.1.21)
- catalase (EC 1.11.1.6)

[Orthologs]
- catalase (katE, CAT, K03781): human CAT; budding yeast CTA1, CTT1; Arabidopsis CAT3, CAT1, CAT2; E. coli katE

[Cross-references]
- RHEA: 20312
